FYCO1: innate immunity interactions
Curated in InnateDB. Organism: Homo sapiens.

- FYCO1 interacts with MAP1LC3B (physical association). pull down, epithelial cell, cervical cancer cell line, PMID 20100911; anti tag coimmunoprecipitation, epithelial cell, cervical cancer cell line, PMID 20100911; affinity chromatography technology, PMID 20562859; tandem affinity purification, PMID 24089205
- FYCO1 physically associates with FYCO1 (physical association; FYCO1 as self, FYCO1 as self). anti tag coimmunoprecipitation, reticulocyte, PMID 20100911
- FYCO1 physically interacts with MAP1LC3B (physical interaction). pull down, PMID 20100911; unspecified method, PMID 23043107